ZNF485: pathway-derived functional interactions
Reactome functional interaction network. Organism: Homo sapiens.

ZNF485 is acted on by [expression control] GABPA.